scrt2 (ZFIN:ZDB-GENE-030131-4097)
Organism: Danio rerio
Type: Gene Ontology causal activity model

Annotated activities:
- scrt2 acts causally upstream of or within regulation of neural precursor cell proliferation [genetic interaction: PMID 23516276]
- scrt2 acts causally upstream of or within regulation of DNA damage response, signal transduction by p53 class mediator [genetic interaction: PMID 21252910]
- scrt2 acts causally upstream of or within regulation of neuron apoptotic process [mutant phenotype: PMID 21252910]